# UDP-N-acetyl-alpha-D-quinovosamine:NAD+ 4-dehydrogenase
KEGG reaction R12760

[Equation]
UDP-2-acetamido-4-dehydro-2,6-dideoxyglucose + NADH + H+ <=> UDP-2-acetamido-2,6-dideoxy-alpha-D-glucose + NAD+

[Compounds]
- NAD+ (C00003, C21H28N7O14P2)
- NADH (C00004, C21H29N7O14P2)
- H+ (C00080, H)
- UDP-2-acetamido-4-dehydro-2,6-dideoxyglucose (C04613, C17H25N3O16P2)
- UDP-2-acetamido-2,6-dideoxy-alpha-D-glucose (C22262, C17H27N3O16P2)

[Substrate-product pairs]
- UDP-2-acetamido-4-dehydro-2,6-dideoxyglucose / UDP-2-acetamido-2,6-dideoxy-alpha-D-glucose (RC00182)

[Pathways]
- Biosynthesis of various nucleotide sugars (map00541)
- Metabolic pathways (map01100)
- Biosynthesis of nucleotide sugars (map01250)

[Modules]
- UDP-QuiNAc biosynthesis, UDP-GlcNAc => UDP-QuiNAc (M01009)

[Enzymes]
- UDP-N-acetyl-alpha-D-quinovosamine dehydrogenase (EC 1.1.1.426)

[Orthologs]
- UDP-N-acetyl-alpha-D-quinovosamine dehydrogenase (wbpV, wreQ, K24310)

[Comment]
- NADPH (see R12556)

[Cross-references]
- RHEA: 68559
